A drug

Properties
- Formula: C18H19N3O3S
- Exact mass: 357.1147
- Mol weight: 357.43

Efficacy
- Antidiabetic, Peroxisome proliferator-activated receptor (PPAR) gamma agonist

Targets
- NR1C3 (PPARG)

Pathways of the targets
- PPAR signaling pathway (hsa03320)
- AMPK signaling pathway (hsa04152)

Class
- Antidiabetic agent
- DG01685  Insulin sensitizer
- DG01795  PPAR gamma agonist
- DG01683  Thiazolidinedione type PPAR agonist
- DG02044  Hypoglycemic agent
- DG01683  Thiazolidinedione type PPAR agonist

Name of this drug: Rosiglitazone (INN)
KEGG drug D08491
Also called: Gaudil (TN)

Classification
- Anatomical Therapeutic Chemical (ATC) classification > A ALIMENTARY TRACT AND METABOLISM > A10 DRUGS USED IN DIABETES > A10B BLOOD GLUCOSE LOWERING DRUGS, EXCL. INSULINS > A10BG Thiazolidinediones > A10BG02 Rosiglitazone
- Drug groups > Antidiabetic agent > DG01685  Insulin sensitizer > DG01795  PPAR gamma agonist > DG01683  Thiazolidinedione type PPAR agonist > DG00116  Rosiglitazone
- Drug groups > Antidiabetic agent > DG02044  Hypoglycemic agent > DG01683  Thiazolidinedione type PPAR agonist > DG00116  Rosiglitazone
- Target-based classification of drugs > Nuclear receptors > Thyroid hormone like receptors > Peroxisome proliferator-activated receptor (PPAR) > NR1C3 (PPARG)

Comment
- Thiazolidinedione derivative
- ATC code: A10BG02
- Chemical structure group: DG00116

Cross-references
- CAS: 122320-73-4
- PubChem: 96025177
- LigandBox: D08491
- NIKKAJI: J620.770G
